Caption: Pathway of acetyl-CoA and glycerol generating enzymes up-regulated by acute leptin deficiency. (A) Acute leptin deficiency induced the pathway of genes (blue ovals) necessary to synthesize cytoplasmic acetyl-CoA and glycerol from simple sugar precursors. Fold change for each gene on day 1 following leptin withdrawal is shown below each enzyme name for leptin-FF (Left) and leptin-NC (Right) mice with the associated P value immediately below each fold-change value. Potential sources of carbon for acetate or glycerol synthesis are in blue text. BP, bisphosphate; CoA, CoA; DH, dehydrognease; DHAP, dihydroxyacetone phosphate; G, glucose; GAPDH, glyceraldehyde-3-phosphate dehydrogenase; M, mannose; P, phosphate; PFK, phosphofructokinase; TPI, triose phosphate isomerase. (B) Average expression level for the genes in the cluster is shown in graphical format. Leptin-FF (green circles) and leptin-NC (red triangles) groups showed approximately equivalent induction relative to PBS controls (blue squares) following leptin withdrawal. Levels remained elevated for 4 days following cessation of exogenous leptin treatment.
Paper: Cellular program controlling the recovery of adipose tissue mass: An in vivo imaging approach. Kıvanç Birsoy, et al. Proc Natl Acad Sci U S A. 2008 Sep 2;105(35):12985-12990. PMC2526100, Fig. 5
Pathway figure: Pathway of acetyl-CoA and glycerol generating enzymes up-regulated by acute leptin deficiency
